mannonate dehydratase (uxuA) (EC 4.2.1.8): catalytic mechanism

Mannonate dehydratase (uxuA) converts D-mannonate to 2-dehydro-3-deoxy-D-gluconate. In contrast to the Enolase Superfamily equivalogue, this enzyme is dependent on a divalent iron cation. This protein is a member of the Xylose Isomerase-Like superfamily.
Reference protein: Mannonate dehydratase, uxuA (P24215) of Escherichia coli (strain K12)
Reaction: D-mannonate (CHEBI:17767) => 2-dehydro-3-deoxy-D-gluconate (CHEBI:57990) + water (CHEBI:15377)

Catalytic residues:
- His298 (His298 in PDB 4eay chain A, CATH 3.20.20.150): metal ligand
- Asp351 (Asp351 in PDB 4eay chain A, CATH 3.20.20.150): metal ligand
- His352 (His352 in PDB 4eay chain A): proton acceptor, proton donor
- Tyr368 (Tyr368 in PDB 4eay chain A): proton acceptor, proton donor
- Cys271 (Cys271 in PDB 4eay chain A, CATH 3.20.20.150): metal ligand
- His233 (His233 in PDB 4eay chain A, CATH 3.20.20.150): metal ligand

Mechanism proposal 1 (rating 3 of 3): His311 abstracts the proton alpha to the carboxylate group (C2) to generate the stabilised enediolate intermediate. The vinylogous syn-elimination of the 3-OH is catalysed by Tyr368 and the following ketonisation with retention of configuration to generate the 2-keto-3-deoxy-D-gluconate product is probably catalysed by both Tyr368 and His311.
Step 1. His311 abstracts a proton from the substrate in an assisted keto-enol tautomerisation.
Step 2. Water is eliminated with concomitant deprotonation of Tyr368.
Step 3. Inferred step in which the enol intermediate rearranges to form the 2-keto-3-deoxygluconate product and return the enzyme active site to its starting state.
Chemical components: inferred reaction step, overall product formed, native state of enzyme regenerated, unimolecular elimination by the conjugate base, dehydration, assisted keto-enol tautomerisation, overall reactant used, proton transfer
References: The role of iron in the activation of mannonic and altronic acid hydratases, two Fe-requiring hydro-lyases. (PMID:3038546); Crystal structures of Streptococcus suis mannonate dehydratase (ManD) and its complex with substrate: genetic and biochemical evidence for a catalytic mechanism. (PMID:19617363)
